MDM2: innate immunity interactions
Curated in InnateDB. Organism: Homo sapiens.

HNRNPK physically associates with MDM2 (physical association; MDM2 DNA). anti bait coimmunoprecipitation, epithelial cell, cervical cancer cell line, PMID 23092970
RELA physically associates with MDM2 promoter (physical association; MDM2 DNA). chromatin immunoprecipitation assay, T cell, T-lymphoma cell line, PMID 15155458
TBP physically associates with MDM2 promoter (physical association; MDM2 DNA). chromatin immunoprecipitation assay, T cell, acute lymphoblastic leukemia cell line, PMID 15155458
TP53 physically associates with MDM2 promoter (physical association; MDM2 DNA). chromatin immunoprecipitation assay, T cell, T-lymphoma cell line, PMID 15155458
ZBTB17 and MDM2 physically associate with TP53 (physical association; MDM2 DNA). anti bait coimmunoprecipitation, hepatocyte, hepatoma cell line, PMID 19901969